Regulon: Cobalamin regulon
Species: Desulfovibrio desulfuricans subsp. desulfuricans str. ATCC 27774
Database: RegPrecise 3
Biological process: Cobalamin biosynthesis
Effector: Adenosylcobalamin
Regulator family: RF00174
Regulog: Cobalamin - Desulfovibrionales
Regulator type: RNA regulatory element
Size: 6 genes in 3 operons
Method: comparative genomics reconstruction; positions are relative to the first gene's start codon

Regulated operons:
Operon Ddes_1071
  Element: ATTTTCTAGACATTG... at -138 (score 102.7)
  Ddes_1071: Hypothetical protein
Operon cbiK2
  Element: TGACATTTACCGCGC... at -255 (score 55.6)
  cbiK2 (Ddes_2334): Sirohydrochlorin cobaltochelatase CbiK (EC 4.99.1.3)
Operon btuC-btuD-btuF-cbiL
  Element: AAAGTATGCGCGGCA... at -548 (score 77.4)
  btuC (Ddes_0796): Vitamin B12 ABC transporter, permease component BtuC
  btuD (Ddes_0797): Vitamin B12 ABC transporter, ATPase component BtuD
  btuF (Ddes_0798): Vitamin B12 ABC transporter, B12-binding component BtuF
  cbiL (Ddes_0799): Cobalt-precorrin-2 C20-methyltransferase (EC 2.1.1.130)
